# krueppel-like factor 8/12
KEGG ortholog K09205
Symbol: KLF8_12

[Functional classification]
  KEGG Orthology (KO) > Brite Hierarchies > Protein families: genetic information processing > Transcription factors
  Transcription factors > Eukaryotic type > Zinc finger > Cys2His2 SP/KLF family and related proteins

[Genes in model organisms]
  Homo sapiens (human): KLF12, KLF8
  Mus musculus (house mouse): Klf12, Klf8
  Drosophila melanogaster (fruit fly): CG42741
  Rattus norvegicus (rat): Klf8, Klf12
  Danio rerio (zebrafish): klf12b, klf8, klf12a

[References]
  Suske G et al. Mammalian SP/KLF transcription factors: bring in the family. Genomics 85:551-6 (2005) doi:10.1016/j.ygeno.2005.01.005
